Organism: Escherichia coli str. K-12 substr. MG1655
Source: Abasy Atlas

Activated targets (12):
- b4445, ncRNA: weak evidence
- b4444, ncRNA: weak evidence
- dtpA (b1634), tripeptide / dipeptide:H+ symporter DtpA: strong evidence
- ompC (b2215), OmpC: strong evidence
- feoB (b3409), Fe2+ transporter FeoB: strong evidence
- feoC (b3410), predicted DNA-binding transcriptional regulator: strong evidence
- feoA (b3408), ferrous iron transport protein A: strong evidence
- b4439, ncRNA: strong evidence
- csgG (b1037), curli secretion channel: strong evidence
- csgF (b1038), curli assembly component: strong evidence
- csgE (b1039), curli transport specificity factor: strong evidence
- csgD (b1040), CsgD DNA-binding transcriptional dual regulator: strong evidence

Repressed targets (14):
- flhC (b1891), FlhC: weak evidence
- flhD (b1892), FlhD: weak evidence
- ecnB (b4411), entericidin B: weak evidence
- fadL (b2344), long-chain fatty acid outer membrane porin; bacteriophage T2 receptor: strong evidence
- cadA (b4131), CadA: strong evidence
- cadB (b4132), cadaverine:H+ symporter/lysine:cadaverine antiporter: strong evidence
- cadC (b4133), CadC DNA-binding transcriptional activator: strong evidence
- nmpC (b0553), outer membrane porin protein; locus of qsr prophage: strong evidence
- pgaA (b1024), partially N-deacetylated poly-β-1,6-N-acetyl-D-glucosamine outer membrane porin: strong evidence
- pgaB (b1023), poly-β-1,6-N-acetyl-D-glucosamine N-deacetylase: strong evidence
- pgaC (b1022), poly-β-1,6-N-acetyl-D-glucosamine synthase - PgaC subunit: strong evidence
- pgaD (b1021), poly-β-1,6-N-acetyl-D-glucosamine synthase - PgaD subunit: strong evidence
- bolA (b0435), BolA DNA-binding transcriptional dual regulator: strong evidence
- sra (b1480), 30S ribosomal subunit protein S22: strong evidence

Targets with both effects (1):
- ompF (b0929), OmpF: strong evidence

Regulon: ompR regulon
Regulator gene: b3405, DNA-binding transcriptional dual regulator OmpR
